COL13A1 (collagen, type XIII, alpha 1)
Signalling relations curated in SPIKE. Organism: Homo sapiens.

Interacts with: HSPG2 (IP) [PMID 16713569]